Complex: High-throughput cluster 47
Organism: Saccharomyces cerevisiae S288C
Source: YHTP2008, clusters from affinity purification and mass spectrometry

Subunits:
1. CCT2
2. CCT4
3. CCT6
4. CCT7
5. GRE3
6. PLP2
7. TAP42
8. VID27

Related known complex: Chaperonine containing T-complex TRiC (TCP RING Complex)